Nkain4 (MGI:MGI:1915372)
GO-CAM causal activity model. Organism: Mus musculus.

Other statements:
- Nkain4 (located in membrane (part of neuron)) [direct assay: PMID 17606467]